dichloroallyl lawsone
Rattus norvegicus, Comparative Toxicogenomics Database, MeSH C018264

Dichloroallyl lawsone results in decreased activity of protein:
- Dhodh (PMID 10658902)
